Organism: Rickettsia rickettsii (strain Sheila Smith)

Sub-pathway: (S)-tetrahydrodipicolinate from L-aspartate
Step 3 of 4: 4-hydroxy-tetrahydrodipicolinate synthase, gene dapA (A1G_03345), UniProt A8GS25, EC 4.3.3.7
  L-aspartate 4-semialdehyde + pyruvate = (2S,4S)-4-hydroxy-2,3,4,5-tetrahydrodipicolinate + H2O + H(+) [RHEA:34171]
  Location: Cytoplasm
  Evidence for the pathway: by sequence model
Step 4 of 4: 4-hydroxy-tetrahydrodipicolinate reductase, gene dapB (A1G_01080), UniProt A8GQX3, EC 1.17.1.8
  (S)-2,3,4,5-tetrahydrodipicolinate + NAD(+) + H2O = (2S,4S)-4-hydroxy-2,3,4,5-tetrahydrodipicolinate + NADH + H(+) [RHEA:35323]
  (S)-2,3,4,5-tetrahydrodipicolinate + NADP(+) + H2O = (2S,4S)-4-hydroxy-2,3,4,5-tetrahydrodipicolinate + NADPH + H(+) [RHEA:35331]
  Location: Cytoplasm
  Function: Catalyzes the conversion of 4-hydroxy-tetrahydrodipicolinate (HTPA) to tetrahydrodipicolinate.
  Evidence for the pathway: by sequence model

Sub-pathway: LL-2,6-diaminopimelate from (S)-tetrahydrodipicolinate (succinylase route)
Step 1 of 3: 2,3,4,5-tetrahydropyridine-2,6-dicarboxylate N-succinyltransferase, gene dapD (A1G_01390), UniProt A8GR33, EC 2.3.1.117
  (S)-2,3,4,5-tetrahydrodipicolinate + succinyl-CoA + H2O = (S)-2-succinylamino-6-oxoheptanedioate + CoA [RHEA:17325]
  Location: Cytoplasm
  Evidence for the pathway: by sequence model
Step 3 of 3: Succinyl-diaminopimelate desuccinylase, gene dapE (A1G_07400), UniProt A8GU44, EC 3.5.1.18
  N-succinyl-(2S,6S)-2,6-diaminopimelate + H2O = (2S,6S)-2,6-diaminopimelate + succinate [RHEA:22608]
  Cofactors: Zn(2+), Co(2+)
  Function: Catalyzes the hydrolysis of N-succinyl-L,L-diaminopimelic acid (SDAP), forming succinate and LL-2,6-diaminopimelate (DAP), an intermediate involved in the bacterial biosynthesis of lysine and meso-diaminopimelic acid, an essential component of bacterial cell walls.
  Evidence for the pathway: by sequence model

Sub-pathway: DL-2,6-diaminopimelate from LL-2,6-diaminopimelate
Step 1 of 1: Diaminopimelate epimerase, gene dapF (A1G_03270), UniProt A8GS10, EC 5.1.1.7
  (2S,6S)-2,6-diaminopimelate = meso-2,6-diaminopimelate [RHEA:15393]
  Location: Cytoplasm
  Evidence for the pathway: by sequence model

Pathway: L-lysine biosynthesis via DAP pathway (amino-acid biosynthesis) in Rickettsia rickettsii (strain Sheila Smith).
